Tetrahydrofolyl-[Glu](2) (cpd19097) in ModelSEED biochemistry

formula C24H27N8O9, charge -3, mass 574.0; SMILES Nc1nc2c(c(=O)[nH]1)N[C@@H](CNc1ccc(C(=O)N[C@@H](CCC(=O)N[C@@H](CCC(=O)[O-])C(=O)[O-])C(=O)[O-])cc1)CN2; InChIKey ZAOGJXDWOQXFBW-KKUMJFAQSA-K

Synonyms: (6S)-H4PteGlu2; H4PteGlu2; THF-L-glutamate; Tetrahydropteroyldiglutamate; tetrahydrofolate glutamate; tetrahydropteroyl di-L-glutamate

KEGG C09332; MetaCyc CPD-17108

Formed in:
- ATP + L-Glutamate + Tetrahydrofolate <=> ADP + Phosphate + H+ + Tetrahydrofolyl-[Glu](2) (rxn27860, EC 6.3.2.17)
Consumed in:
- ATP + L-Glutamate + Tetrahydrofolyl-[Glu](2) <=> ADP + Phosphate + H+ + tetrahydropteroyl tri-L-glutamate (rxn38875, EC 6.3.2.17)